iNRG857_1313: Transport, Outer Membrane
Organism: Escherichia coli O83:H1 str. NRG 857C
46 reactions and 24 genes.

- 1,4-alpha-D-glucan [extracellular space] → 1,4-alpha-D-glucan [periplasm]. 1,4-alpha-D-glucan transport via diffusion (extracellular to periplasm) irreversible (EC 2.4.1.161), encoded by lamB. MetaNetX MNXR94694.
- N-Acetylneuraminate [extracellular space] ⇌ N-Acetylneuraminate [periplasm]. N-acetylneuraminate transport via diffusion (extracellular to periplasm), encoded by NRG857_21745 or NRG857_04245 or NRG857_11240. Rhea 28994, 28993; MetaNetX MNXR95292.
- Adenosine [extracellular space] ⇌ Adenosine [periplasm]. Adenosine transport via diffusion (extracellular to periplasm), encoded by NRG857_01930. MetaNetX MNXR95460.
- Adenosylcobalamin [extracellular space] + H+ [periplasm] → Adenosylcobalamin [periplasm] + H+ [cytosol]. Adenosylcobalimin transport via ton system (extermal), encoded by btuB and (NRG857_06430 and NRG857_14905 and NRG857_14910). MetaNetX MNXR95472.
- Aerobactin minus Fe3 [periplasm] + H+ [periplasm] → Aerobactin minus Fe3 [extracellular space] + H+ [cytosol]. Aerobactin secretion (to extracellular), no gene assigned. MetaNetX MNXR95929.
- Aerobactin [extracellular space] + H+ [periplasm] → Aerobactin [periplasm] + H+ [cytosol]. Aerobactin transport via ton system (extracellular), no gene assigned. MetaNetX MNXR95930.
- Cobinamide [extracellular space] + H+ [periplasm] → Cobinamide [periplasm] + H+ [cytosol]. Cobinamide transport via ton system (extermal), encoded by btuB and (NRG857_06430 and NRG857_14905 and NRG857_14910). MetaNetX MNXR96468.
- Cob(I)alamin [extracellular space] + H+ [periplasm] → Cob(I)alamin [periplasm] + H+ [cytosol]. Cob(1)alamin transport via ton system (extermal), encoded by btuB and (NRG857_06430 and NRG857_14905 and NRG857_14910). MetaNetX MNXR96472.
- Coprogen [extracellular space] + H+ [periplasm] → Coprogen [periplasm] + H+ [cytosol]. Coprogen transport via ton system (extracellular), encoded by NRG857_05315 and (NRG857_06430 and NRG857_14905 and NRG857_14910). MetaNetX MNXR96875.
- Chloramphenicol [periplasm] + H+ [periplasm] → Chloramphenicol [extracellular space] + H+ [cytosol]. Chloramphenicol transport via TolC system, encoded by NRG857_02190 and NRG857_12325 and tolC. MetaNetX MNXR96809.
- Cu+ [cytosol] + H+ [extracellular space] → Cu+ [extracellular space] + H+ [cytosol]. Copper transport out via proton antiport, encoded by NRG857_02570 and NRG857_02575 and NRG857_02580 and NRG857_02585. MetaNetX MNXR96953.
- Deoxycytidine [extracellular space] ⇌ Deoxycytidine [periplasm]. Deoxycytidine transport via diffusion (extracellular to periplasm), encoded by NRG857_01930. MetaNetX MNXR97208.
- Dodecanoate (n-C12:0) [extracellular space] → Dodecanoate (n-C12:0) [periplasm]. Fatty acid (dodecanoate) transport via facilitated irreversible diffusion (extracellular to periplasm), encoded by NRG857_11865. MetaNetX MNXR97211.
- Deoxyadenosine [extracellular space] ⇌ Deoxyadenosine [periplasm]. Deoxyadenosine transport via diffusion (extracellular to periplasm), encoded by NRG857_01930. MetaNetX MNXR97081.
- Doxorubicin [periplasm] + H+ [periplasm] → Doxorubicin [extracellular space] + H+ [cytosol]. Doxorubicin transport via TolC system, encoded by NRG857_02190 and NRG857_12325 and tolC. MetaNetX MNXR97761.
- Deoxyuridine [extracellular space] ⇌ Deoxyuridine [periplasm]. Deoxyuridine transport via diffusion (extracellular to periplasm), encoded by NRG857_01930. MetaNetX MNXR97819.
- Fe(III)hydroxamate [extracellular space] + H+ [periplasm] → Fe(III)hydroxamate [periplasm] + H+ [cytosol]. Fe(III)hydroxamine transport via ton system (extracellular), encoded by NRG857_00780 and (NRG857_06430 and NRG857_14905 and NRG857_14910). MetaNetX MNXR99521.
- Ferrichrome [extracellular space] + H+ [periplasm] → Ferrichrome [periplasm] + H+ [cytosol]. Ferrichrome transport via ton system (extracellular), encoded by NRG857_00780 and (NRG857_06430 and NRG857_14905 and NRG857_14910). MetaNetX MNXR99537.
- Fe-enterobactin [extracellular space] + H+ [periplasm] → Fe-enterobactin [periplasm] + H+ [cytosol]. Fe-enterobactin transport via ton system (extracellular), encoded by NRG857_02640 and (NRG857_06430 and NRG857_14905 and NRG857_14910). MetaNetX MNXR99549.
- Generic ferrioxamine-Fe-III [extracellular space] + H+ [periplasm] → Generic ferrioxamine-Fe-III [periplasm] + H+ [cytosol]. Ferroxamine transport via ton system (extracellular), encoded by NRG857_00780 and (NRG857_06430 and NRG857_14905 and NRG857_14910). MetaNetX MNXR143102.
- Fusidic acid [periplasm] + H+ [periplasm] → Fusidic acid [extracellular space] + H+ [cytosol]. Fusidic acid transport via TolC system, encoded by NRG857_02190 and NRG857_12325 and tolC. MetaNetX MNXR99718.
- D-Glucose [extracellular space] → D-Glucose [periplasm]. Glucose transport via diffusion (extracellular to periplasm), encoded by lamB. MetaNetX MNXR100188.
- Guanine [extracellular space] ⇌ Guanine [periplasm]. Guanine transport via diffusion (extracellular to periplasm), encoded by NRG857_01930. MetaNetX MNXR100465.
- Hexadecanoate (n-C16:0) [extracellular space] → Hexadecanoate (n-C16:0) [periplasm]. Hexadecanoate transport via facilitated irreversible diffusion (extracellular to periplasm), encoded by NRG857_11865. Rhea 45257, 45256; MetaNetX MNXR99101.
- Hexadecenoate (n-C16:1) [extracellular space] → Hexadecenoate (n-C16:1) [periplasm]. Hexadecenoate transport via facilitated irreversible diffusion (extracellular to periplasm), encoded by NRG857_11865. MetaNetX MNXR99102.
- Ferric 2,3-dihydroxybenzoylserine [extracellular space] + H+ [periplasm] → Ferric 2,3-dihydroxybenzoylserine [periplasm] + H+ [cytosol]. Ferric 2,3-dihydroxybenzoylserine transport via ton system (extracellular), encoded by (NRG857_03600 and (NRG857_06430 and NRG857_14905 and NRG857_14910)) or (NRG857_10945 and (NRG857_06430 and NRG857_14905 and NRG857_14910)). MetaNetX MNXR99512.
- Inosine [extracellular space] ⇌ Inosine [periplasm]. Inosine transport via diffusion (extracellular to periplasm), encoded by NRG857_01930. MetaNetX MNXR100849.
- Maltohexaose [extracellular space] → Maltohexaose [periplasm]. Maltohexaose transport via diffusion (extracellular to periplasm) irreversible, encoded by lamB. MetaNetX MNXR101354.
- Maltopentaose [extracellular space] → Maltopentaose [periplasm]. MaltopentaoseMaltotriose transport via diffusion (extracellular to periplasm) irreversible, encoded by lamB. MetaNetX MNXR101356.
- Maltotriose [extracellular space] → Maltotriose [periplasm]. Maltotriose transport via diffusion (extracellular to periplasm) irreversible, encoded by lamB. MetaNetX MNXR101359.
- Maltotetraose [extracellular space] → Maltotetraose [periplasm]. MaltotetraoseMaltotriose transport via diffusion (extracellular to periplasm) irreversible, encoded by lamB. MetaNetX MNXR101361.
- Maltose [extracellular space] → Maltose [periplasm]. MaltoseMaltotriose transport via diffusion (extracellular to periplasm) irreversible, encoded by lamB. Rhea 33173, 33172; MetaNetX MNXR101364.
- H+ [periplasm] + Minocycline [periplasm] → H+ [cytosol] + Minocycline [extracellular space]. Minocycline transport via TolC system, encoded by NRG857_02190 and NRG857_12325 and tolC. MetaNetX MNXR101583.
- Myo-Inositol hexakisphosphate [extracellular space] → Myo-Inositol hexakisphosphate [periplasm]. Myo-inositol phosphate transport via diffusion (extracellular to periplasm), no gene assigned. MetaNetX MNXR101585.
- Octadecanoate (n-C18:0) [extracellular space] → Octadecanoate (n-C18:0) [periplasm]. Octadecanoate transport via facilitated irreversible diffusion (extracellular to periplasm), encoded by NRG857_11865. Rhea 39807, 39808; MetaNetX MNXR99109.
- Octadecenoate (n-C18:1) [extracellular space] → Octadecenoate (n-C18:1) [periplasm]. Octadecenoate (n-C18:1) transport via facilitated irreversible diffusion (extracellular to periplasm), encoded by NRG857_11865. Rhea 33658, 33655; MetaNetX MNXR99110.
- Protoheme [periplasm] → Protoheme [extracellular space]. Protoheme transport irreversible out via diffusion (periplasm to extracellular), no gene assigned. MetaNetX MNXR102625.
- H+ [periplasm] + Tetracycline [periplasm] → H+ [cytosol] + Tetracycline [extracellular space]. Tetracycline transport via TolC system, encoded by NRG857_02190 and NRG857_12325 and tolC. MetaNetX MNXR104977.
- Tetradecanoate (n-C14:0) [extracellular space] → Tetradecanoate (n-C14:0) [periplasm]. Tetradecanoate transport via facilitated irreversible diffusion (extracellular to periplasm), encoded by NRG857_11865. MetaNetX MNXR99092.
- Tetradecenoate (n-C14:1) [extracellular space] → Tetradecenoate (n-C14:1) [periplasm]. Tetradecenoate transport via facilitated irreversible diffusion (extracellular to periplasm), encoded by NRG857_11865. MetaNetX MNXR99096.
- Uridine [extracellular space] ⇌ Uridine [periplasm]. Uridine transport via diffusion (extracellular to periplasm), encoded by NRG857_01930. MetaNetX MNXR105165.
- 4-Hydroxyphenylacetate [extracellular space] ⇌ 4-Hydroxyphenylacetate [periplasm]. 4-hydroxyphenylacetate transport via diffusion (extracellular to periplasm), encoded by NRG857_01310 or NRG857_04245 or NRG857_06915 or NRG857_11240. MetaNetX MNXR95054.
- Novobiocin [extracellular space] ⇌ Novobiocin [periplasm]. Novobiocin transport via diffusion (extracellular to periplasm), spontaneous (no gene). Rhea 35178, 35176; MetaNetX MNXR102008.
- H+ [periplasm] + Novobiocin [periplasm] → H+ [cytosol] + Novobiocin [extracellular space]. Novobiocin transport via TolC system, encoded by NRG857_02190 and NRG857_12325 and tolC. MetaNetX MNXR102009.
- Rifampin [extracellular space] ⇌ Rifampin [periplasm]. Rifampin transport via diffusion (extracellular to periplasm), spontaneous (no gene). Rhea 35234, 35231; MetaNetX MNXR104014.
- H+ [periplasm] + Rifampin [periplasm] → H+ [cytosol] + Rifampin [extracellular space]. Rifampin transport via TolC system, encoded by NRG857_02190 and NRG857_12325 and tolC. MetaNetX MNXR104015.

Genes: lamB, NRG857_21745, NRG857_04245, NRG857_11240, NRG857_01930, btuB, NRG857_06430, NRG857_14905, NRG857_14910, NRG857_05315, NRG857_02190, NRG857_12325, tolC, NRG857_02570, NRG857_02575, NRG857_02580, NRG857_02585, NRG857_11865, NRG857_00780, NRG857_02640, NRG857_03600, NRG857_10945, NRG857_01310, NRG857_06915